N-(1-(4-cyclopropylmethyl-3,4-dihydro-2H-benzo(1,4)oxazin-6-yl)ethyl)-3-(2-fluorophenyl)acrylamide
Mus musculus, Comparative Toxicogenomics Database, MeSH C492891

N-(1-(4-cyclopropylmethyl-3,4-dihydro-2H-benzo(1,4)oxazin-6-yl)ethyl)-3-(2-fluorophenyl)acrylamide results in increased activity of protein:
- Kcnq2 (PMID 15050644)
